Organism: Homo sapiens
Source: CORUM
Cell line: human CEM T cells, HeLa cells
Purification: western blot; Identification by mass spectrometry; flag tag
Reference: PMID 23752268

Subunits (2):
- HDAC11 (histone deacetylase 11): Histone deacetylase 11
- DDX20 (DEAD-box helicase 20): Probable ATP-dependent RNA helicase DDX20

Complex: DDX20-HDAC11 complex
HDAC11 is involved in mRNA splicing and functionally associates with the SMN complex. Downregulation of HDAC11 in T cells causes a functional U12-type splicing defect, resulting in mis-splicing of the ATXN10 gene. Gemin3 is described as part of SMN sub-network (PMID: 23752268).
Synonyms: HDAC11-GEMIN3 complex
Functions: SMN complex; histone deacetylase binding; regulation of RNA splicing
Drugs: The CEM T cell line was used due to its relevance as a model in immune response, viral infection, and cancers, such as T- and B-cell malignancies, for which the HDAC inhibitor drugs vorinostat and romidepsin are currently being employed for treatment (PMID: 23752268).
